CV 3988
Homo sapiens, Comparative Toxicogenomics Database, MeSH C037913

Effects on cell and tissue processes:
- CV 3988 inhibits the reaction [Albuterol inhibits the reaction [Albuterol results in decreased cell population proliferation]], in Lung, Myocytes, Smooth Muscle (PMID 16446544)
